SARS coronavirus membrane protein
KEGG ortholog K24150
Symbol: M

Pathways:
Viral genome structure (map03230)
Virion - Coronavirus (map03262)
Coronavirus disease - COVID-19 (map05171)

Networks:
SARS coronavirus 2 (SARS-CoV-2) (nt06171)
TLR signaling (nt06517)
SARS-CoV-2 nsp1/6/13, ORF3a/6/7b and M to IFN signaling pathway (N01321)

Functional classification:
KEGG Orthology (KO) > Brite Hierarchies > Viral protein families > Viral proteins
Viral proteins > +ssRNA viruses > Coronavirus

References:
Rota PA et al. Characterization of a novel coronavirus associated with severe acute respiratory syndrome. Science 300:1394-9 (2003) doi:10.1126/science.1085952
Lai CW et al. Accelerated induction of apoptosis in insect cells by baculovirus-expressed SARS-CoV membrane protein. FEBS Lett 580:3829-34 (2006) doi:10.1016/j.febslet.2006.06.003
